Curated chemical-gene interactions, Comparative Toxicogenomics Database
Organism: Phalacrocorax auritus

The compound results in increased expression of mRNA:
- CYP3A7 (PMID 33465250)

Compound: bisphenol AF (MeSH C583074)
